anxa1a (ZFIN:ZDB-GENE-030131-6664)
Organism: Danio rerio
Type: Gene Ontology causal activity model

Annotated activities:
- anxa1a acts causally upstream of or within fin regeneration [expression pattern: PMID 22278371]